CACNA1B (Homo sapiens): relations recorded in Comparative Toxicogenomics Database
Pathway Commons computed the links between genes from records about chemicals. Many just mean that two genes share a chemical or a treatment in the cited papers.

CACNA1B has its expression controlled by NOG [PMID 27188386].
CACNA1B is affected by 17beta-estradiol [PMID 17962382]; 3-methylcholanthrene [PMID 20348232]; CGP 52608 [PMID 28238834]; Nor-9-carboxy-delta9-THC [PMID 30521419]; atrazine [PMID 22378314]; benzo[a]pyrene [PMID 27901495]; bis(2-ethylhexyl) phthalate [PMID 31163220]; bisphenol A [PMID 31601247]; cadmium dichloride [PMID 14559144]; cyclosporin A [PMID 27989131]; dorsomorphin [PMID 27188386]; ethylparaben [PMID 37690743]; phenylmercury acetate [PMID 26272509, 27188386]; propanal [PMID 26079696]; sodium arsenite [PMID 29301061]; trichostatin A [PMID 24935251]; triclosan [PMID 30510588]; valproic acid [PMID 21427059, 23179753, 24383497, 24935251, 25192806, 25979313 and 3 more].
CACNA1B is in a complex with AHR; RORA.